Indans
Rattus norvegicus, Comparative Toxicogenomics Database, MeSH D007189

Indans results in decreased activity of protein:
- Trpv1 (PMID 18406014)
